Betulinic Acid
Mus musculus, Comparative Toxicogenomics Database, MeSH D000094062

Betulinic Acid results in decreased susceptibility to protein:
- Tnfsf11 (PMID 24463094)

Interactions in context:
- Betulinic Acid inhibits the reaction [Bortezomib results in increased cleavage of CASP3 protein] (PMID 30482226)
- Betulinic Acid inhibits the reaction [[Chloroquine co-treated with Bortezomib] results in increased cleavage of CASP3 protein] (PMID 30482226)
- Betulinic Acid inhibits the reaction [Bortezomib results in increased expression of CEBPB protein alternative form] (PMID 30482226)
- Betulinic Acid inhibits the reaction [[Chloroquine co-treated with Bortezomib] results in increased expression of CEBPB protein alternative form] (PMID 30482226)
- Betulinic Acid inhibits the reaction [TNFSF11 protein results in increased secretion of CTSK protein] (PMID 24463094)
- Betulinic Acid inhibits the reaction [Bortezomib results in increased expression of DDIT3 protein] (PMID 30482226)
- Betulinic Acid inhibits the reaction [[Chloroquine co-treated with Bortezomib] results in increased expression of DDIT3 protein] (PMID 30482226)
- Betulinic Acid inhibits the reaction [TNFSF11 protein results in increased secretion of MMP2 protein] (PMID 24463094)
- Betulinic Acid inhibits the reaction [TNFSF11 protein results in increased secretion of MMP9 protein] (PMID 24463094)
- Betulinic Acid inhibits the reaction [Bortezomib results in increased expression of NOS1 protein] (PMID 30482226)
- Betulinic Acid inhibits the reaction [Bortezomib results in increased expression of TRIB3 protein] (PMID 30482226)
- Betulinic Acid inhibits the reaction [[Chloroquine co-treated with Bortezomib] results in increased expression of TRIB3 protein] (PMID 30482226)

Effects on cell and tissue processes:
- Betulinic Acid inhibits the reaction [Doxorubicin results in increased micronucleus organization], in Erythrocytes (PMID 34541749)
- Betulinic Acid affects negative regulation of bone resorption, in Osteoclasts, Cells, Cultured (PMID 24463094)
- Betulinic Acid inhibits the reaction [Estrogens deficiency affects positive regulation of bone resorption], in Serum (PMID 24463094)
- Betulinic Acid affects positive regulation of cell death, in Bone Marrow, Macrophages, Cells, Cultured (PMID 24463094)
- Betulinic Acid inhibits the reaction [TNFSF11 protein affects positive regulation of osteoclast development], in Bone Marrow, Macrophages, Cells, Cultured (PMID 24463094)
